# formate---dihydrofolate ligase
EC 6.3.4.17
Class: Ligases > Forming carbon-nitrogen bonds > Other carbon-nitrogen ligases
Systematic name: formate:dihydrofolate ligase (ADP-forming)
Also called: formyltransferase, dihydrofolate; dihydrofolate formyltransferase; formyl dihydrofolate synthase

Reaction:
- ATP + formate + dihydrofolate = ADP + phosphate + 10-formyldihydrofolate

Reactions in KEGG:
- ATP + Formate + Dihydrofolate <=> ADP + Orthophosphate + 10-Formyldihydrofolate (R02238)

Substrates:
- ATP; formate; dihydrofolate

Products:
- ADP; phosphate; 10-formyldihydrofolate

Comment:
- Not identical with EC 6.3.4.3 (formate---tetrahydrofolate ligase).

History:
- EC 6.3.4.17 created 1992

References:
- Drake JC et al. Isolation and characterization of a novel dihydrofolate formylating enzyme from human MCF-7 breast cancer cells. Biochem Pharmacol 39:615-8 (1990) PMID:2306274
